MNXR200944: reaction in the MetaNetX namespace

Reaction: adenosine 3',5'-bisphosphate + H(+) + taurochenodeoxycholate 7-sulfate = 3'-phosphoadenylyl sulfate + taurochenodeoxycholate
Mass and charge balanced.
Compounds:
- adenosine 3',5'-bisphosphate (MNXM1103458; chebi:58343), C10H11N5O10P2, charge -4, SMILES NC1=NC=NC2=C1N=CN2[C@@H]1O[C@H](COP(=O)([O-])[O-])[C@@H](OP(=O)([O-])[O-])[C@H]1O
- H(+) (MNXM1; mnx:PROTON), H, charge 1, SMILES [H+]
- taurochenodeoxycholate 7-sulfate (MNXM683419; chebi:172396), C26H43NO9S2, charge -2, SMILES C[C@H](CCC(=O)NCCS(=O)(=O)[O-])[C@H]1CC[C@H]2[C@@H]3[C@H](OS(=O)(=O)[O-])C[C@@H]4C[C@H](O)CC[C@]4(C)[C@H]3CC[C@]12C
- 3'-phosphoadenylyl sulfate (MNXM1104555; chebi:58339), C10H11N5O13P2S, charge -4, SMILES NC1=NC=NC2=C1N=CN2[C@@H]1O[C@H](COP(=O)([O-])OS(=O)(=O)[O-])[C@@H](OP(=O)([O-])[O-])[C@H]1O
- taurochenodeoxycholate (MNXM731821; chebi:9407), C26H44NO6S, charge -1, SMILES C[C@H](CCC(=O)NCCS(=O)(=O)[O-])[C@H]1CC[C@H]2[C@@H]3[C@H](O)C[C@@H]4C[C@H](O)CC[C@]4(C)[C@H]3CC[C@]12C

The same reaction in each source database:
- Rhea 67568: taurochenodeoxycholate + 3'-phosphoadenylyl sulfate = taurochenodeoxycholate 7-sulfate + adenosine 3',5'-bisphosphate + H(+)
